# rsaL regulon

Organism: Pseudomonas aeruginosa PAO1
Source: Abasy Atlas

Targets (19):
- PA5324, transcriptional regulator: strong evidence
- PA3669, hypothetical protein: strong evidence
- PA3774, acetylpolyamine aminohydrolase: strong evidence
- PA0845, neutral ceramidase: strong evidence
- gyrA (PA3168), DNA gyrase subunit A: strong evidence
- PA0158, resistance-nodulation-cell division (RND) efflux transporter: strong evidence
- tilS (PA3638), hypothetical protein: strong evidence
- PA2228, hypothetical protein: strong evidence
- retS (PA4856), RetS protein: strong evidence
- PA3722, hypothetical protein: strong evidence
- glyA2 (PA2444), serine hydroxymethyltransferase: strong evidence
- PA2226, hypothetical protein: strong evidence
- PA3342, hypothetical protein: strong evidence
- ratA (PA4767), hypothetical protein: strong evidence
- acpP1 (PA2966), acyl carrier protein: strong evidence
- PA1333, hypothetical protein: strong evidence
- pqsH (PA2587), FAD-dependent monooxygenase: strong evidence
- PA5517, hypothetical protein: strong evidence
- PA3513, hypothetical protein: strong evidence

Regulator gene: PA1431, regulatory protein RsaL
